MNXR206138: reaction in the MetaNetX namespace

Reaction: 2 nitrite (MNXM107) [side 1] + menaquinol-8 (MNXM1368770) [side 2] + 2 H(+) (MNXM1) [side 1] = 2 nitric oxide (MNXM1107902) [side 1] + menaquinone-8 (MNXM1370054) [side 2] + 2 H2O (WATER) [side 1]
Mass and charge balanced. Transport between compartments.
Compounds:
- nitrite (MNXM107; chebi:16301), NO2, charge -1, SMILES O=N[O-]
- menaquinol-8 (MNXM1368770; chebi:61684), C51H74O2, charge 0, SMILES CC(C)=CCC/C(C)=C/CC/C(C)=C/CC/C(C)=C/CC/C(C)=C/CC/C(C)=C/CC/C(C)=C/CC/C(C)=C/CC1=C(C)C(O)=C2C=CC=CC2=C1O
- H(+) (MNXM1; mnx:PROTON), H, charge 1, SMILES [H+]
- nitric oxide (MNXM1107902; chebi:16480), NO, charge 0, SMILES [N]=O
- menaquinone-8 (MNXM1370054; chebi:44027), C51H72O2, charge 0, SMILES CC(C)=CCC/C(C)=C/CC/C(C)=C/CC/C(C)=C/CC/C(C)=C/CC/C(C)=C/CC/C(C)=C/CC/C(C)=C/CC1=C(C)C(=O)C2=C(C=CC=C2)C1=O
- H2O (WATER; mnx:WATER), H2O, charge 0, SMILES [H]O[H]

The same reaction in each source database:
- VMH NO2rDmq: 2 h [extracellular] + Menaquinol 8 [cytosol] + 2 Nitrite [extracellular] => 2 Water [extracellular] + Menaquinone 8 [cytosol] + 2 Nitric oxide [extracellular]
- VMH NO2rDmqpp: 2 h [periplasm] + Menaquinol 8 [cytosol] + 2 Nitrite [periplasm] => 2 Water [periplasm] + Menaquinone 8 [cytosol] + 2 Nitric oxide [periplasm]
